MNXR107700: gamma-L-glutamyl-L-cysteine:beta-alanine ligase (ADP-forming)

Reaction: beta-alanine + ATP + gamma-L-glutamyl-L-cysteine = H(+) + gamma-L-glutamyl-L-cysteinyl-beta-alanine + ADP + phosphate
Mass and charge balanced.
Compounds:
- beta-alanine (MNXM144; chebi:57966), C3H7NO2, charge 0, SMILES [NH3+]CCC(=O)[O-]
- ATP (MNXM3; chebi:30616), C10H12N5O13P3, charge -4, SMILES NC1=NC=NC2=C1N=CN2[C@@H]1O[C@H](COP(=O)([O-])OP(=O)([O-])OP(=O)([O-])[O-])[C@@H](O)[C@H]1O
- gamma-L-glutamyl-L-cysteine (MNXM735669; chebi:58173), C8H13N2O5S, charge -1, SMILES [NH3+][C@@H](CCC(=O)N[C@@H](CS)C(=O)[O-])C(=O)[O-]
- H(+) (MNXM1; mnx:PROTON), H, charge 1, SMILES [H+]
- gamma-L-glutamyl-L-cysteinyl-beta-alanine (MNXM4028; chebi:58009), C11H18N3O6S, charge -1, SMILES [NH3+][C@@H](CCC(=O)N[C@@H](CS)C(=O)NCCC(=O)[O-])C(=O)[O-]
- ADP (MNXM40333; chebi:456216), C10H12N5O10P2, charge -3, SMILES NC1=NC=NC2=C1N=CN2[C@@H]1O[C@H](COP(=O)([O-])OP(=O)([O-])[O-])[C@@H](O)[C@H]1O
- phosphate (MNXM9; chebi:43474), HO4P, charge -2, SMILES [H]OP(=O)([O-])[O-]
EC numbers: 6.3.2.23 (homoglutathione synthase)

The same reaction in each source database:
- KEGG R02741 (gamma-L-glutamyl-L-cysteine:beta-alanine ligase (ADP-forming)): ATP + gamma-L-Glutamyl-L-cysteine + beta-Alanine <=> ADP + Orthophosphate + gamma-L-Glutamyl-L-cysteinyl-beta-alanine
- MetaCyc HOMOGLUTATHIONE-SYNTHASE-RXN: beta-alanine + gamma-L-glutamyl-L-cysteine + ATP => H+ + phosphate + homoglutathione + ADP
- Rhea 17993: gamma-L-glutamyl-L-cysteine + beta-alanine + ATP = gamma-L-glutamyl-L-cysteinyl-beta-alanine + ADP + phosphate + H(+)
- ModelSEED rxn01979 (gamma-L-Glutamyl-L-cysteine:beta-alanine ligase (ADP-forming); R02741; beta-alanine specific hGSH synthetase; gamma-L-glutamyl-L-cysteine:beta-alanine ligase (ADP-forming); homoglutathione synthase; homoglutathione synthetase): ATP + beta-Alanine + gamma-Glutamylcysteine = ADP + Phosphate + H+ + gamma-L-Glutamyl-L-cysteinyl-beta-alanine
